Organism: Mus musculus
Source: CellChatDB v2

Ligand -> receptor pairs (+ joins subunits):
1. Madcam1 -> Itga4+Itgb7 (cell-cell contact; KEGG: mmu04514; PMID 7517418)

Ligand-side genes: Madcam1 (Mucosal addressin cell adhesion molecule 1)
Receptor genes: Itga4 (Integrin alpha-4); Itgb7 (Integrin beta-7)

Signalling family: MADCAM signalling